Automatic matches of the figure's words to Homo sapiens gene names (unchecked): FGD2, NME3, RHO

Caption: Nme3Tcd2b encodes a hypomorphic allele of Nme3 leading to reduction of NME3 activity in sperm derived from a t/+ male. NME3 may be an activator of the inhibitory Rho signaling pathway or an inhibitor of the activating pathway controlling SMOK activity, or both. NME3Tcd2b thus might synergize with TAGAP1Tcd1a to reduce inhibition and/or with FGD2Tcd2a to enhance activation of SMOK in all sperm. The combined activity of all distorters leads to impairment of sperm motility, which is rescued exclusively in t-sperm by the responder encoding the dominant-negative variant SMOKTCR, resulting in transmission ratio distortion in favor of t-sperm. Red upward pointing arrows indicate up-regulation, blue down-pointing arrows down-regulation; the green down-pointing arrow symbolizes rescued, the dark-red down-pointing arrow impaired flagellar motility.
Paper: The Nucleoside Diphosphate Kinase Gene Nme3 Acts as Quantitative Trait Locus Promoting Non-Mendelian Inheritance. Hermann Bauer, et al. PLoS Genet. 2012 Mar;8(3):e1002567. PMC3305403, F4
Pathway figure: The Nucleoside Diphosphate Kinase Gene Nme3 Acts as Quantitative Trait Locus Promoting Non-Mendelian Inheritance
